Organism: Homo sapiens

Regulation collected from pathway and interaction resources:
1. Signalling regulators without a cited paper, each activates [this gene product]: PPARA [SPIKE, Wang]; RXRA, RXRB, RXRG [Wang]
2. PPARA (Peroxisome proliferator-activated receptor alpha) induces transcription of [this gene product] [ExTRI, GEREDB, KEGG, NTNU.Curated, RegNetwork, TRED, DoRothEA confidence A; PMID 11101007, 11950789, 12829994, 16357043, 16552476, 16675513, 17405874, 19366684, 9354589]
3. JUN (Transcription factor Jun) induces transcription of [this gene product] [ExTRI, GEREDB, NTNU.Curated; PMID 17481938]
4. POU2F1 (POU domain, class 2, transcription factor 1) induces transcription of [this gene product] [ExTRI, GEREDB, NTNU.Curated; PMID 17481938]

Intercellular roles and location: intracellular, receptor, transmembrane

Target: CYP4A11
Identifier: Q02928
Protein name: Cytochrome P450 4A11